vamicamide
Cavia porcellus, Comparative Toxicogenomics Database, MeSH C083702

Effects on cell and tissue processes:
- vamicamide results in increased cardiac muscle contraction, in Heart Atria (PMID 8595084)
- vamicamide results in decreased regulation of heart rate, in Heart Atria (PMID 8595084)
